Target: EIF2B2
Organism: Homo sapiens
Identifier: P49770
Protein name: Translation initiation factor eIF2B subunit beta

Regulation collected from pathway and interaction resources:
- EIF2B4 (Translation initiation factor eIF2B subunit delta) activates EIF2B2 [HINT, HPRD, HuRI, IntAct, SPIKE, Wang; PMID 25910212, 29599213, 29599245, 31048491, 31048492, 33220178, 33688831, 33961781, 34103529, 34876554, 34876589, 35416150, 37945896, 10805739, 9446619, 31515488, 32296183, 16189514]
- EIF2B1 (Translation initiation factor eIF2B subunit alpha) activates EIF2B2 [BioGRID, HINT, HPRD, Wang; PMID 21795329, 29599213, 29599245, 31048491, 31048492, 33220178, 33688831, 33961781, 34103529, 34876554, 34876589, 35416150, 37945896, 10805739, 9446619]
- EIF2B5 (Translation initiation factor eIF2B subunit epsilon) activates EIF2B2 [HINT, HPRD, Wang; PMID 10858531, 29599213, 29599245, 31048491, 31048492, 33220178, 33688831, 33961781, 34103529, 34876554, 34876589, 35416150, 37945896]
- EIF2S1 (Eukaryotic translation initiation factor 2 subunit 1) inhibits EIF2B2 [HINT, HPRD, KEGG-MEDICUS; PMID 31048491, 31048492, 34876589, 8887689]
- GSK3B (Glycogen synthase kinase-3 beta) inhibits EIF2B2 [SIGNOR; PMID 21798082]
- AR (Androgen receptor) regulates transcription of EIF2B2 [HTRIdb; PMID 20610535]
- Transcription factors without a cited paper, each regulates transcription of EIF2B2: E2F4 [HOCOMOCO, PAZAR, RegNetwork, TRED, DoRothEA confidence A]
- Binding partners, no direction known: C9orf72 [HuRI, IntAct; PMID 21516116, 32296183]; CCT3 [HPRD, SPIKE; PMID 16169070]; NCK1 [HPRD, SPIKE; PMID 11959995, 16189514]

Intercellular roles and location: intracellular